Transcription regulatory network indicates utilization of various transcription factors following activation of TLR7
Transcriptional networks in plasmacytoid dendritic cells stimulated with synthetic TLR 7 agonists. Woubalem Birmachu, et al. BMC Immunol. 2007;8:26-26. PMC2175514, F5

Transcription regulatory network indicates utilization of various transcription factors following activation of TLR7. Protein-interaction network was generated for expression changes in pDC stimulated with 3M-852A and 3M-011 4 hr post-stimulation. The network shows genes altered in expression in the data set which were transcriptionally regulated via IRF7, NFkB, cJun, IRF5, IRF8 through potential interaction with the TLR7 pathway and through ISGF3 via activation of the type 1 interferon receptor. Network was generated using the Analyze network (receptor) and the direct interactions algorithms using the whole expression data. Major hubs have been highlighted in bold. Remaining details of network are as described in Methods. Legend describing symbols in the network is found in Additional file .

Candidate Homo sapiens genes, from OCR of the figure and alias matching: STAT4, TLR7, IRAK4, IRAK2, IRAK1, TYK2, IRF7, MT-CO2, TRAF1, CCL5, CCR7, CD44, SOD2, ISG15
